Pathway figure: Unveiling of brain transcriptome of masked palm civet (Paguma larvata) with chronic infection of Toxoplasma gondii
Paper: Unveiling of brain transcriptome of masked palm civet (Paguma larvata) with chronic infection of Toxoplasma gondii. Hao Yuan, et al. Parasit Vectors. 2022;15:263. PMC9308931, F8
Automatic matches of the figure's words to Homo sapiens gene names (unchecked): TRAF6, TLR4, TIRAP, BTK, MYD88, SIGIRR, ST2, IRF3, TANK, IRF8, TLR3, TLR8, IRF7, MT-CO2, TNF, TLR9, TLR1, TLR2, IRAK4

Caption: TLR1- and TLR4-mediated activation of the body generates cellular immune responses through activation of the NF-κB signaling pathway, which can defend against the T. gondii invasion of the host. TRL, Toll-like receptor
